Reaction: episterol + NADP(+) = 5-dehydroepisterol + H(+) + NADPH
Mass and charge balanced.
Compounds:
- episterol (MNXM1370094; chebi:23929), C28H46O, charge 0, SMILES C=C(CC[C@@H](C)[C@H]1CC[C@H]2C3=CC[C@H]4C[C@@H](O)CC[C@]4(C)[C@H]3CC[C@]12C)C(C)C
- NADP(+) (MNXM5; chebi:58349), C21H25N7O17P3, charge -3, SMILES NC(=O)C1=CC=C[N+]([C@@H]2O[C@H](COP(=O)([O-])OP(=O)([O-])OC[C@H]3O[C@@H](N4C=NC5=C4N=CN=C5N)[C@H](OP(=O)([O-])[O-])[C@@H]3O)[C@@H](O)[C@H]2O)=C1
- 5-dehydroepisterol (MNXM1370323; chebi:52972), C28H44O, charge 0, SMILES C=C(CC[C@@H](C)[C@H]1CC[C@H]2C3=CC=C4C[C@@H](O)CC[C@]4(C)[C@H]3CC[C@]12C)C(C)C
- H(+) (MNXM1; mnx:PROTON), H, charge 1, SMILES [H+]
- NADPH (MNXM738702; chebi:57783), C21H26N7O17P3, charge -4, SMILES NC(=O)C1=CN([C@@H]2O[C@H](COP(=O)([O-])OP(=O)([O-])OC[C@H]3O[C@@H](N4C=NC5=C4N=CN=C5N)[C@H](OP(=O)([O-])[O-])[C@@H]3O)[C@@H](O)[C@H]2O)C=CC1

The same reaction in each source database:
- ModelSEED: NADP + Episterol = NADPH + H+ + 5,7,24(28)-Ergostatrienol
- ModelSEED: NADP + Episterol = NADPH + H+ + 5-Dehydroepisterol

Names: 5alpha-cholest-7-en-3beta-ol, NAD(P)H:oxygen 5-oxidoreductase; R07505
EC numbers: 1.14.21.6 (Transferred entry: 1.14.19.20)
Source identifiers: ModelSEED rxn07336, ModelSEED rxn15679
MetaNetX MNXR135571
